# Leukodystrophy
Organism: Homo sapiens
Source: DisGeNet, disease

Members (145):
1. AARS2, ABCD1, ACBD5, ACOX1, ADAR, AIFM1, AIMP1, ALDH3A2, ARSA, ASPA, ATP7A, ATP7B, ATPAF2, BCAP31, BCS1L, BOLA3, CLCN2, CNTNAP1, COL4A1, COQ2, COQ8A, COQ9, COX10, COX15, CSF1R, CYP27A1, CYP2U1, CYP7B1, D2HGDH, DARS2, DGUOK, EARS2, EIF2B1, EIF2B2, EIF2B3, EIF2B4, EIF2B5, ERCC2, ERCC3, ERCC6, ERCC8, ETFDH, FA2H, FOLR1, FUCA1, GALC, GBE1, GFAP, GFM1, GJA1
2. GJC2, GLA, GLB1, GTF2H5, HEPACAM, HEXA, HMBS, HSD17B4, HSPD1, HTRA1, HYCC1, IBA57, IFIH1, ISCA2, KIF5A, L2HGDH, LMNB1, MCOLN1, MLC1, MPLKIP, MRPS16, NAXE, NDUFA2, NDUFAF1, NDUFS1, NDUFS2, NDUFS4, NDUFS7, NDUFS8, NDUFV1, NKX6-2, NOTCH3, NPC1, NPC2, OCLN, OCRL, PEX1, PEX10, PEX12, PEX26, PEX3, PEX6, PHGDH, PLP1, POLG, POLG2, POLR1A, POLR1C, POLR3A, POLR3B
3. PPT1, PRF1, PSAP, PSAT1, PYCR2, RAB11B, RNASEH2A, RNASEH2B, RNASEH2C, RNASET2, RRM2B, SAMHD1, SCO1, SCO2, SCP2, SDHA, SDHAF1, SDHB, SLC13A5, SLC16A2, SLC17A5, SLC25A12, SLC25A4, SOX10, SPART, SPAST, SPG11, SPG21, SPG7, STX11, STXBP2, SUCLA2, SUMF1, SURF1, TACO1, TMEM106B, TREX1, TUBB4A, TUFM, TWNK, TYMP, TYROBP, UNC13D, VPS11, ZFYVE26